Protein: brl1
Species: Schizosaccharomyces pombe
Database: Gene Ontology annotations (PomBase)
Regulator gene: SPCC1919.15, histone H2B-K119 ubiquitin ligase complex (HULC) subunit, ubiquitin-protein ligase E3 Brl1

Targets (1):
- htb1 (SPCC622.09), histone H2B Htb1: target of histone H2B C-terminal K residue ubiquitin ligase activity, direct assay, PMID 17363370
